Organism: Homo sapiens

Complexes listed under this subunit:
[this subunit] x2 [PDB; PDB:2o28, PDB:2huz]

Subunit: GNPNAT1